Reaction: glycine + EG11149-MONOMER = MONOMER0-941
Not balanced or not checked.
Compounds:
- glycine (MNXM29; chebi:57305), C2H5NO2, charge 0, SMILES [NH3+]CC(=O)[O-]
- EG11149-MONOMER (MNXM511681; seedM:cpd29226)
- MONOMER0-941 (MNXM570894; seedM:cpd29398)

The same reaction in each source database:
- ModelSEED: Glycine + EG11149-MONOMER = MONOMER0-941

Names: RXN0-1641.c

Source identifiers: ModelSEED rxn28563
MetaNetX MNXR178367
